Organism: Salmonella enteritidis PT4 (strain P125109)

Member: Cobalt transport protein CbiN, gene cbiN (SEN2020), UniProt B5QYX9
  Location: Cell inner membrane; Multi-pass membrane protein
  Function: Part of the energy-coupling factor (ECF) transporter complex CbiMNOQ involved in cobalt import.
  Evidence for the pathway: by sequence model
Member: Cobyric acid synthase, gene cobQ (SEN2017), UniProt B5QYX6
  Function: Catalyzes amidations at positions B, D, E, and G on adenosylcobyrinic A,C-diamide. NH(2) groups are provided by glutamine, and one molecule of ATP is hydrogenolyzed for each amidation.
  Evidence for the pathway: by sequence model

Sub-pathway: precorrin-2 from uroporphyrinogen III
Step 1 of 1: Siroheme synthase, gene cysG (SEN3304), UniProt B5R2C7, EC 2.1.1.107, 1.3.1.76, 4.99.1.4
  uroporphyrinogen III + 2 S-adenosyl-L-methionine = precorrin-2 + 2 S-adenosyl-L-homocysteine + H(+) [RHEA:32459]
  precorrin-2 + NAD(+) = sirohydrochlorin + NADH + 2 H(+) [RHEA:15613]
  siroheme + 2 H(+) = sirohydrochlorin + Fe(2+) [RHEA:24360]
  Evidence for the pathway: by sequence model

Sub-pathway: sirohydrochlorin from precorrin-2
Step 1 of 1: Siroheme synthase, gene cysG (SEN3304), UniProt B5R2C7, EC 2.1.1.107, 1.3.1.76, 4.99.1.4
  uroporphyrinogen III + 2 S-adenosyl-L-methionine = precorrin-2 + 2 S-adenosyl-L-homocysteine + H(+) [RHEA:32459]
  precorrin-2 + NAD(+) = sirohydrochlorin + NADH + 2 H(+) [RHEA:15613]
  siroheme + 2 H(+) = sirohydrochlorin + Fe(2+) [RHEA:24360]
  Evidence for the pathway: by sequence model

Sub-pathway: cob(II)yrinate a,c-diamide from sirohydrochlorin (anaerobic route)
Step 6 of 10: Cobalt-precorrin-5B C(1)-methyltransferase, gene cbiD (SEN2030), UniProt B5QYY9, EC 2.1.1.195
  Co-precorrin-5B + S-adenosyl-L-methionine = Co-precorrin-6A + S-adenosyl-L-homocysteine [RHEA:26285]
  Evidence for the pathway: by sequence model

Sub-pathway: adenosylcobalamin from cob(II)yrinate a,c-diamide
Step 7 of 7: Adenosylcobinamide-GDP ribazoletransferase, gene cobS (SEN2015), UniProt B5QYX4, EC 2.7.8.26
  alpha-ribazole + adenosylcob(III)inamide-GDP = adenosylcob(III)alamin + GMP + H(+) [RHEA:16049]
  alpha-ribazole 5'-phosphate + adenosylcob(III)inamide-GDP = adenosylcob(III)alamin 5'-phosphate + GMP + H(+) [RHEA:23560]
  Cofactors: Mg(2+)
  Location: Cell inner membrane; Multi-pass membrane protein
  Function: Joins adenosylcobinamide-GDP and alpha-ribazole to generate adenosylcobalamin (Ado-cobalamin). Also synthesizes adenosylcobalamin 5'-phosphate from adenosylcobinamide-GDP and alpha-ribazole 5'-phosphate.
  Evidence for the pathway: by sequence model

Pathway: adenosylcobalamin biosynthesis (cofactor biosynthesis) in Salmonella enteritidis PT4 (strain P125109).
